22-hydroxycholesterol
Homo sapiens, Comparative Toxicogenomics Database, MeSH C003585

22-hydroxycholesterol results in increased expression of mRNA:
- ACKR3, CCL2, CXCL1, CXCL11, CXCL2, CXCL8, EGR1, FOS, HMOX1, ICAM1, IFIT2, IL1A, MAF, PTGS2, SELE, TNFSF15, VCAM1 (PMID 19426978)
- ABCA1, CAV1 (PMID 15314095)
- CETP, LPL (PMID 16142410)
- ABCG1 (PMID 16730733)
- NR1H3 (PMID 15381068)

22-hydroxycholesterol results in decreased expression of mRNA:
- CYP51A1, DHCR7, FDFT1, HMGCR, HMGCS1, IDI1, LSS, MSMO1, MVD, MVK, NOS3, NSDHL, SQLE (PMID 19426978)
- LDLR (PMID 16142410)

Interactions in context:
- [22-hydroxycholesterol co-treated with Alitretinoin] results in increased expression of ABCA1 protein (PMID 17478430)
- [Alitretinoin co-treated with 22-hydroxycholesterol] results in increased expression of ABCA1 mRNA (PMID 16184197)
- [Alitretinoin co-treated with 22-hydroxycholesterol] results in increased expression of ABCA1 protein (PMID 16184197)
- Arsenic Trioxide inhibits the reaction [[Alitretinoin co-treated with 22-hydroxycholesterol] results in increased expression of ABCA1 mRNA] (PMID 16184197)
- Arsenic Trioxide inhibits the reaction [[Alitretinoin co-treated with 22-hydroxycholesterol] results in increased expression of ABCA1 protein] (PMID 16184197)
- [22-hydroxycholesterol co-treated with Alitretinoin] inhibits the reaction [IFNG promotes the reaction [STAT1 protein binds to CCL2 promoter]] (PMID 21268089)
- [Alitretinoin co-treated with 22-hydroxycholesterol] results in increased expression of CETP mRNA (PMID 16142410)
- 22-hydroxycholesterol binds to and results in decreased activity of ESR1 protein (PMID 17873880)
- 22-hydroxycholesterol inhibits the reaction [Estradiol results in increased activity of ESR1 protein] (PMID 17873880)
- 22-hydroxycholesterol binds to and results in decreased activity of ESR2 protein (PMID 17873880)
- 22-hydroxycholesterol inhibits the reaction [Estradiol results in increased activity of ESR2 protein] (PMID 17873880)
- [22-hydroxycholesterol co-treated with NADP] binds to HSDL2 protein (PMID 25526675)
- 22-hydroxycholesterol promotes the reaction [Lipopolysaccharides results in increased expression of ICAM1 mRNA] (PMID 19426978)
- 22-hydroxycholesterol promotes the reaction [TNF protein results in increased expression of ICAM1 mRNA] (PMID 19426978)
- [22-hydroxycholesterol co-treated with Alitretinoin] inhibits the reaction [IFNG results in increased expression of STAT1 mRNA] (PMID 21268089)
- 22-hydroxycholesterol inhibits the reaction [IFNG results in increased expression of NR1H3 mRNA] (PMID 21268089)
- 22-hydroxycholesterol inhibits the reaction [IFNG results in increased phosphorylation of and results in increased localization of STAT1 protein] (PMID 21268089)
- [Alitretinoin co-treated with 22-hydroxycholesterol] results in increased expression of LPL mRNA (PMID 16142410)
- [Alitretinoin co-treated with 22-hydroxycholesterol] affects the localization of NR1H2 protein (PMID 16888799)
- 22-hydroxycholesterol binds to and results in increased activity of NR1H3 protein (PMID 12932788)
- 22-hydroxycholesterol promotes the reaction [Pioglitazone results in increased expression of NR1H3 mRNA] (PMID 15381068)
- 22-hydroxycholesterol promotes the reaction [Rosiglitazone results in increased expression of NR1H3 mRNA] (PMID 15381068)
- [Alitretinoin co-treated with 22-hydroxycholesterol] affects the localization of NR1H3 protein (PMID 16888799)
- 22-hydroxycholesterol promotes the reaction [NR5A1 protein results in increased expression of STAR protein] (PMID 9804848)
- 22-hydroxycholesterol promotes the reaction [Lipopolysaccharides results in increased expression of SELE mRNA] (PMID 19426978)
- [22-hydroxycholesterol co-treated with Alitretinoin] inhibits the reaction [Arsenic Trioxide results in decreased expression of SREBF1 protein] (PMID 27622732)
- 22-hydroxycholesterol promotes the reaction [Lipopolysaccharides results in increased expression of VCAM1 mRNA] (PMID 19426978)

Effects on cell and tissue processes:
- [22-hydroxycholesterol co-treated with Alitretinoin] promotes the reaction [APOA1 protein results in increased cholesterol efflux], in Fetus, Astrocytes, Cells, Cultured (PMID 17478430)
- [22-hydroxycholesterol co-treated with Alitretinoin] results in increased cholesterol efflux, in Fetus, Astrocytes, Cells, Cultured (PMID 17478430)
- 22-hydroxycholesterol results in increased fatty acid transport, in Hepatocytes, Cell Line (PMID 28903485)
- 22-hydroxycholesterol inhibits the reaction [2,2',4,4'-tetrabromodiphenyl ether results in increased negative regulation of progesterone biosynthetic process], in Chorion, Cell Line, Tumor (PMID 30714368)
- 22-hydroxycholesterol results in increased positive regulation of progesterone biosynthetic process, in Chorion, Cell Line, Tumor (PMID 30714368)
- 22-hydroxycholesterol results in decreased xenobiotic metabolic process, in Placenta, Mitochondria (PMID 24382416)
- [22-hydroxycholesterol results in decreased xenobiotic metabolic process] which results in decreased chemical synthesis of 17,20-dihydroxyvitamin D2, in Placenta, Mitochondria (PMID 24382416)
- [22-hydroxycholesterol results in decreased xenobiotic metabolic process] which results in decreased hydroxylation of 1 alpha-hydroxyergocalciferol, in Placenta, Mitochondria (PMID 24382416)
- [22-hydroxycholesterol results in decreased xenobiotic metabolic process] which results in decreased hydroxylation of 20-hydroxyvitamin D2, in Placenta, Mitochondria (PMID 24382416)
- [22-hydroxycholesterol results in decreased xenobiotic metabolic process] which results in decreased metabolism of Ergocalciferols, in Placenta, Mitochondria (PMID 24382416)
